Reaction: H2O + Methyl propanoate <-> Methanol + Propanoate (SABIO-RK)

Pseudomonas fluorescens: arylesterase (EC 3.1.1.2), estF (P22862). Source: Molecular basis of perhydrolase activity in serine hydrolases (PMID 15803517).
  H2O + Methyl propanoate => Methanol + Propanoate
  Methyl propanoate + H2O => Propanoate + Methanol